Drug: Verinurad (USAN/INN)
KEGG drug D11129

Properties:
Formula: C20H16N2O2S
Exact mass: 348.0932
Mol weight: 348.42

Efficacy:
Gout suppressant, Uricosuric

Targets:
SLC22A12 (URAT1)

Class:
Musculo-skeletal system agent
DG03334  Urate transporter inhibitor

Classification:
Drug groups > Musculo-skeletal system agent > DG03334  Urate transporter inhibitor
Target-based classification of drugs > Transporters > Solute carrier family > SLC22 > SLC22A12 (URAT1)

Comment:
Management of hyperuricemia in patients with gout

Cross-references:
CAS: 1352792-74-5
PubChem: 376219053
